# 6-hydroxy-3-succinoylpyridine 3-monooxygenase
KEGG ortholog K15359
Symbol: hspA
EC: 1.14.13.163

## Reactions catalysed
  6-Hydroxy-3-succinoylpyridine + 2 NADH + 2 H+ + Oxygen <=> 2,5-Dihydroxypyridine + Succinate semialdehyde + 2 NAD+ + H2O (R09472)

## Pathways
  Nicotinate and nicotinamide metabolism (map00760)
  Metabolic pathways (map01100)
  Microbial metabolism in diverse environments (map01120)

## Modules
  Nicotine degradation, pyrrolidine pathway, nicotine => succinate semialdehyde (M00811)

## Functional classification
  Enzymes > 1. Oxidoreductases > 1.14  Acting on paired donors, with incorporation or reduction of molecular oxygen > 1.14.13  With NADH or NADPH as one donor, and incorporation of one atom of oxygen into the other donor > 1.14.13.163  6-hydroxy-3-succinoylpyridine 3-monooxygenase

## Cross-references
  GO: 0034910

## References
  Tang H et al. A novel gene, encoding 6-hydroxy-3-succinoylpyridine hydroxylase, involved in nicotine degradation by Pseudomonas putida strain S16. Appl Environ Microbiol 74:1567-74 (2008) doi:10.1128/AEM.02529-07
